transmembrane 9 superfamily member 2/4
KEGG ortholog K17086
Symbol: TM9SF2_4

Functional classification:
  KEGG Orthology (KO) > Brite Hierarchies > Protein families: signaling and cellular processes > Exosome
  Exosome > Exosomal proteins > Exosomal proteins of haemopoietic cells  (B-cell, T-cell, DC-cell, reticulocyte, and mast cell)

Genes in model organisms:
  Homo sapiens (human): TM9SF2, TM9SF4
  Mus musculus (house mouse): Tm9sf5, Tm9sf2, Tm9sf4
  Drosophila melanogaster (fruit fly): TM9SF4, TM9SF2
  Caenorhabditis elegans (nematode): tag-123, ZK858.6
  Saccharomyces cerevisiae (budding yeast): TMN2, TMN3, EMP70
  Arabidopsis thaliana (thale cress): TMN6, AT2G24170, TMN7, AT4G12650, EMP1, AT5G25100, AT5G35160
  Rattus norvegicus (rat): Tm9sf4, Tm9sf2
  Danio rerio (zebrafish): tm9sf2, tm9sf4, tm9sf5
  Schizosaccharomyces pombe (fission yeast): emp70
  Oryza sativa japonica (Japanese rice): 4330563, 4331019, 4337924, 4341338, 4341685, 4345178, 4345930, 4346277, 4346279, 4347829, 9267678

References:
  Le Coadic M et al. Phg1/TM9 proteins control intracellular killing of bacteria by determining cellular levels of the Kil1 sulfotransferase in Dictyostelium. PLoS One 8:e53259 (2013) doi:10.1371/journal.pone.0053259
  Froquet R et al. Control of cellular physiology by TM9 proteins in yeast and Dictyostelium. J Biol Chem 283:6764-72 (2008) doi:10.1074/jbc.M704484200
